iLB1027_lipid: Transport, peroxisome
Organism: Phaeodactylum tricornutum CCAP 1055/1
20 reactions and 4 genes.

- Phosphoenolpyruvate [cytosol] + Phosphate [peroxisome/glyoxysome] <=> Phosphoenolpyruvate [peroxisome/glyoxysome] + Phosphate [cytosol]. Phosphoenolpyruvate: Pi antiporter, vacuole(peroxisome), encoded by PHATRDRAFT_40492.
- O-Succinylbenzoate [chloroplast] <=> O-Succinylbenzoate [peroxisome/glyoxysome]. O-succinylbenzoate transport from plastid to peroxisome, no gene assigned.
- Glycolate [cytosol] => Glycolate [peroxisome/glyoxysome]. Glycolate transport, glyoxysome, encoded by PHATRDRAFT_31436.
- L-Malate [peroxisome/glyoxysome] <=> L-Malate [cytosol]. Transport reaction for malate, encoded by PHATRDRAFT_31436.
- Isocitrate [peroxisome/glyoxysome] <=> Isocitrate [cytosol]. Isocitrate shuttle, encoded by PHATRDRAFT_31436.
- O2 [cytosol] <=> O2 [peroxisome/glyoxysome]. O2 transport glycosome, no gene assigned.
- H2O [cytosol] <=> H2O [peroxisome/glyoxysome]. H2O transport  peroxisomal, no gene assigned.
- AMP [cytosol] <=> AMP [peroxisome/glyoxysome]. AMP transporter, peroxisome, encoded by PHATRDRAFT_31436.
- Succinate [peroxisome/glyoxysome] => Succinate [cytosol]. Succinate transporter, peroxisome, encoded by PHATRDRAFT_31436.
- Glyoxylate [cytosol] => Glyoxylate [peroxisome/glyoxysome]. Glyoxylate transport  peroxisomal, encoded by PHATRDRAFT_31436.
- CO2 [cytosol] <=> CO2 [peroxisome/glyoxysome]. CO2 peroxisomal transport, no gene assigned.
- Pyruvate [peroxisome/glyoxysome] => Pyruvate [cytosol]. Pyruvate transport out of peroxisome into the cytosol, encoded by PHATRDRAFT_31436.
- L-Carnitine [cytosol] => L-Carnitine [peroxisome/glyoxysome]. Carnitine transport into peroxsiome, no gene assigned.
- H+ [cytosol] + Phosphate [cytosol] <=> H+ [peroxisome/glyoxysome] + Phosphate [peroxisome/glyoxysome]. Phosphate peroxisomal transport via proton symport, encoded by PHATRDRAFT_31436.
- H+ [cytosol] <=> H+ [peroxisome/glyoxysome]. H transporter, peroxisome, no gene assigned.
- NADP+ [cytosol] => NADP+ [peroxisome/glyoxysome]. NADP transport, glyoxysome, no gene assigned.
- NAD+ [cytosol] => NAD+ [peroxisome/glyoxysome]. Nad transport, glycosomal, no gene assigned.
- AMP [peroxisome/glyoxysome] + ATP [cytosol] => AMP [cytosol] + ATP [peroxisome/glyoxysome]. Mitochondrial Carrier (MC) TCDB:2.A.29.20.1, encoded by PHATRDRAFT_23723.
- Acetyl-CoA [cytosol] + AMP [peroxisome/glyoxysome] => Acetyl-CoA [peroxisome/glyoxysome] + AMP [cytosol]. Acetyl-CoA/AMP antiporter: cytosol to peroxisome, encoded by PHATRDRAFT_3755.
- AMP [peroxisome/glyoxysome] + FAD [cytosol] => AMP [cytosol] + FAD [peroxisome/glyoxysome]. FAD/AMP antiporter: cytosol to peroxisome, encoded by PHATRDRAFT_3755.

Genes: PHATRDRAFT_40492, PHATRDRAFT_31436, PHATRDRAFT_23723, PHATRDRAFT_3755